A lipid-related gene of Caenorhabditis elegans (LIPID MAPS Proteome Database).

EC Number: 2.7.1.32;
Catalytic Activity: ATP + choline = ADP + phosphocholine.
Cofactor: Name=Mg(2+); Xref=ChEBI:CHEBI:18420; Evidence= ;
Cofactor: Name=Mg(2+); Xref=ChEBI:CHEBI:18420; Evidence={ECO:0000250};
Similarity: Belongs to the choline/ethanolamine kinase family
Similarity: Belongs to the choline/ethanolamine kinase family. {ECO:0000305}.
Reactome pathways: Glycerophospholipid biosynthesis; Metabolism; Metabolism of lipids and lipoproteins; Phospholipid metabolism; Synthesis of PC; Synthesis of PE
GO function: ATP binding (IEA); choline kinase activity (IEA)
Domains: Protein kinase-like domain

Name of this entry: ckb-1, Protein CKB-1 (Caenorhabditis elegans).